Pathway: heme O biosynthesis
Organism: Mycobacterium sp. (strain JLS)

Class: Porphyrin-containing compound metabolism

Sub-pathway: heme O from protoheme
Step 1 of 1: Protoheme IX farnesyltransferase, gene ctaB (Mjls_2455), UniProt A3PZB2, EC 2.5.1.141
  heme b + (2E,6E)-farnesyl diphosphate + H2O = Fe(II)-heme o + diphosphate [RHEA:28070]
  Location: Cell membrane; Multi-pass membrane protein
  Function: Converts heme B (protoheme IX) to heme O by substitution of the vinyl group on carbon 2 of heme B porphyrin ring with a hydroxyethyl farnesyl side group.
  Evidence for the pathway: by sequence model
